A KEGG ortholog group

## Functional classification
* KEGG Orthology (KO) > Brite Hierarchies > Protein families: signaling and cellular processes > Transporters
* Transporters > Other transporters > Pores ion channels

The ortholog described above: Ca-activated chloride channel homolog
KEGG ortholog K07114
Symbol: yfbK

## Genes in model organisms
* Escherichia coli K-12 MG1655: yfbK
* Bacillus subtilis subsp. subtilis 168: yabS, ywmD, ywmC
* Mycobacterium tuberculosis H37Rv: Rv1481
* Pseudomonas aeruginosa PAO1: PA3073, PA3074
* Synechocystis sp. PCC 6803: sll0103, slr7060

## Cross-references
* COG: COG2304
* TC: 1.A.13.2.2 1.A.13.2.3
